Data on one enzyme class from the literature (BRENDA)

Natural substrates and products:
- ADP + phosphate + 15,173-seco-F430-173-acid + electron acceptor -> ATP + Ni-sirohydrochlorin a,c-diamide + reduced electron acceptor + H2O; Methanothermobacter thermautotrophicus, Methanospirillum hungatei, Methanobrevibacter arboriphilus, Methanospirillum hungatei DSM 1101, Methanothermobacter thermautotrophicus DSM 2133, Methanobrevibacter arboriphilus DSM 744 [Pfaltz 1987]
- ATP + Ni-sirohydrochlorin a,c-diamide + reduced electron acceptor + H2O -> ADP + phosphate + 15,173-seco-F430-173-acid + electron acceptor; Methanothermobacter thermautotrophicus, Methanothermobacter thermautotrophicus DSM 1053, Methanosarcina acetivorans [Mucha 1985, Zheng 2016]

Enzyme: EC 6.3.3.7: Ni-sirohydrochlorin a,c-diamide reductive cyclase.
MetaCyc pathways: factor 430 biosynthesis
Protein:
- Methanobrevibacter arboriphilus, Methanobrevibacter arboriphilus DSM 744, Methanospirillum hungatei, Methanospirillum hungatei DSM 1101, Methanothermobacter thermautotrophicus, Methanothermobacter thermautotrophicus DSM 2133, Methanothermobacter thermautotrophicus DSM 1053, Methanosarcina acetivorans [Pfaltz 1987, Mucha 1985, Zheng 2016]
Names used:
- cfbC; Methanosarcina acetivorans [Zheng 2016]
- cfbD; Methanosarcina acetivorans [Zheng 2016]

References:
[Pfaltz 1987] Pfaltz, A.; Kobelt, A.; Huester, R.; Thauer, R. Biosynthesis of coenzyme F430 in methanogenic bacteria: Identification of 15,173-seco-F430-173-acid as an intermediate (1987), Eur. J. Biochem., 170, 459-467.
[Mucha 1985] Mucha, H.; Keller, E.; Weber, H.; Lingens, F.; Troesch, W. Sirohydrochlorin, a precursor of factor F430 biosynthesis in Methanobacterium thermoautotrophicum (1985), FEBS Lett., 190, 169-171.
[Zheng 2016] Zheng, K.; Ngo, P.; Owens, V.; Yang, X.; Mansoorabadi, S. The biosynthetic pathway of coenzyme F430 in methanogenic and methanotrophic Archaea (2016), Science, 354, 339-342.